Curated chemical-gene interactions, Comparative Toxicogenomics Database
Organism: Fundulus heteroclitus

Interactions in context:
- [the compound co-treated with corexit 9500] results in increased activity of CYP1A1 protein (PMID 16117127, 16678214)

Compound: Petroleum (MeSH D010578)
